Doxazosin
Homo sapiens, Comparative Toxicogenomics Database, MeSH D017292

Doxazosin results in increased expression of protein:
- KLF10, NFKBIA, SMAD4 (PMID 12771931)
- BAX (PMID 16007219)
- NPPB (PMID 18551024)
- REN (PMID 7818152)

Doxazosin results in decreased expression of protein:
- ADRA2A (PMID 10694191)
- CCNA2 (PMID 15371785)
- CRP (PMID 16680063)
- PTK2 (PMID 15221243)
- VEGFA (PMID 12576871)

Doxazosin results in increased expression of mRNA:
- CDKN1A, FASLG, KLF10, NFKBIA, SMAD4 (PMID 12771931)

Doxazosin binds to protein:
- ADRA1B, ADRA1D (PMID 8183249)
- ADRA1A (PMID 21544540)

Doxazosin results in increased activity of protein:
- ADRA2A (PMID 10694191)
- CASP3 (PMID 12771931)

Doxazosin results in decreased phosphorylation of protein:
- RB1 (PMID 15371785)

Doxazosin results in decreased expression of mRNA:
- VEGFA (PMID 12576871)

Doxazosin results in decreased expression of mRNA alternative form:
- VEGFA (PMID 16007219)

Interactions in context:
- Doxazosin inhibits the reaction [ABCB1 protein results in increased transport of Digoxin] (PMID 11895100)
- Doxazosin inhibits the reaction [Norepinephrine binds to and results in increased activity of ADRA2A protein] (PMID 10742289)
- SERPINB5 protein promotes the reaction [Doxazosin results in increased expression of BAX protein] (PMID 16007219)
- BCL2 inhibits the reaction [Doxazosin results in decreased expression of VEGFA] (PMID 12576871)
- SERPINB5 protein promotes the reaction [Doxazosin results in decreased expression of VEGFA mRNA alternative form] (PMID 16007219)
- SERPINB5 protein promotes the reaction [Doxazosin results in decreased expression of VEGFA protein] (PMID 16007219)
- SERPINB5 protein promotes the reaction [Doxazosin results in increased expression of SMAD4 mRNA] (PMID 16007219)
- SERPINB5 protein promotes the reaction [Doxazosin results in increased expression of SMAD4 protein] (PMID 16007219)
- SERPINB5 protein results in increased susceptibility to Doxazosin (PMID 16007219)
- Doxazosin inhibits the reaction [SLC22A2 protein results in increased uptake of 4-(4-dimethylaminostyryl)-1-methylpyridinium] (PMID 21599003)

Effects on cell and tissue processes:
- BCL2 inhibits the reaction [Doxazosin results in increased anoikis], in Prostate, Cell Line, Tumor (PMID 12576871)
- Doxazosin results in increased anoikis, in Prostate, Cell Line, Tumor (PMID 12576871, 15221243)
- Doxazosin results in increased anoikis, in Prostate, Cells, Cultured (PMID 15221243)
- Doxazosin results in increased anoikis, in Prostate (PMID 15526277)
- Doxazosin results in increased apoptotic process, in Prostate, Stromal Cells (PMID 10332490)
- Doxazosin results in increased apoptotic process, in Prostate, Epithelial Cells (PMID 10332490)
- Doxazosin results in increased apoptotic process, in Myocytes, Cardiac, Cells, Cultured (PMID 12515754)
- Doxazosin results in increased apoptotic process, in Prostate, Cell Line, Tumor (PMID 12771931)
- Doxazosin results in increased apoptotic process, in Endometrium, Cell Line, Tumor (PMID 34463000)
- Doxazosin results in decreased cellular metabolic process, in Endometrium, Cell Line, Tumor (PMID 34463000)
- Doxazosin affects reactive oxygen species metabolic process, in Endometrium, Cell Line, Tumor (PMID 34463000)
- [Doxazosin affects reactive oxygen species metabolic process] which results in decreased abundance of Reactive Oxygen Species, in Endometrium, Cell Line, Tumor (PMID 34463000)
- Doxazosin results in decreased regulation of blood pressure, in Cardiovascular System (PMID 12572707, 2904753, 8984227)
- Doxazosin affects regulation of mitochondrial membrane potential, in Endometrium, Cell Line, Tumor, Mitochondria (PMID 34463000)
- Doxazosin inhibits the reaction [Norepinephrine results in increased vasoconstriction], in Forearm, Blood Vessels (PMID 2856814)
- Doxazosin inhibits the reaction [Tyramine results in increased vasoconstriction], in Forearm, Blood Vessels (PMID 2856814)
